Organism: Homo sapiens
Modification: phosphorylation

Substrates and sites (the sources may list a subunit or partner of the modifying enzyme):
1. HSF4: Thr471 [PhosphoSite, SIGNOR; PMID 24361130]
2. [this protein]: Ser207 [HPRD, PhosphoSite, phosphoELM]; Tyr219 [PhosphoSite]
3. MAPK12: Thr183 [BEL-Large-Corpus, HPRD, KEA, NCI-PID, PhosphoNetworks, PhosphoSite, Reactome, SIGNOR, phosphoELM; PMID 11062067, 11238375, 19230643, 9790884]; Tyr185 [HPRD, KEA, NCI-PID, PhosphoNetworks, PhosphoSite, Reactome, SIGNOR, dbPTM, phosphoELM; PMID 11062067, 11238375, 19230643, 9790884, 18083107, 19413330]
4. MAPK13: Thr180 [HPRD, KEA, PhosphoSite, Reactome, SIGNOR; PMID 9218798, 10066767]; Tyr182 [PhosphoSite, Reactome, SIGNOR; PMID 10066767]
5. MAPK14: Thr180 [BEL-Large-Corpus, HPRD, KEA, NCI-PID, PhosphoSite, Reactome, SIGNOR, phosphoELM; PMID 17322306, 18669648, 18691976, 18767875, 19651622, 20068231, 10781613, 12758252, 15674326, 15735648, 15972258, 16083285, 17192257, 7750576, 8622669, 10734320, 11304531, 11309380, 11727828, 14970210, 15212693, 16157584, 16282370, 18291705, 18586681, 21402774, 7592586, 7693711, 7914033, 7997261, 9362518, 9528766, 9582275, 9790884]; Tyr182 [BEL-Large-Corpus, HPRD, KEA, NCI-PID, PhosphoSite, Reactome, SIGNOR, phosphoELM; PMID 16153436, 16497976, 17016520, 18088087, 18452278, 18669648, 18691976, 19651622, 19901323, 20068231, 10781613, 15592455, 15659558, 15674326, 15735649, 15972258, 16083285, 16342939, 17081983, 17192257, 7750576, 8622669, 10734320, 11304531, 11309380, 11727828, 14970210, 15212693, 16157584, 16282370, 18291705, 18586681, 21402774, 7592586, 7693711, 7914033, 7997261, 9362518, 9528766, 9582275, 9790884]
6. PAK6: Thr564 [BEL-Large-Corpus, KEA, PhosphoNetworks, PhosphoSite, phosphoELM; PMID 15550393]; Tyr566 [BEL-Large-Corpus, KEA, PhosphoNetworks, PhosphoSite, SIGNOR, phosphoELM; PMID 15550393]
7. STAT4: Ser721 [HPRD, KEA, REACH, SIGNOR, phosphoELM; PMID 10961885, 25798064]

Enzyme: MAP2K6
Protein name: Dual specificity mitogen-activated protein kinase kinase 6